# checkpoint
Organism: Homo sapiens
Source: iTALK

Ligand -> receptor pairs (+ joins subunits):
- BTLA -> CD247
- BTLA -> CD79A
- BTLA -> TNFRSF14
- BTLA -> VTCN1
- CD40LG -> CD40
- CD40LG -> ITGAM
- CD40LG -> ITGB2
- CD40LG -> TRAF3
- CD70 -> CD27
- TNFSF14 -> LTBR
- TNFSF14 -> TNFRSF14
- TNFSF14 -> TNFRSF6B
- TNFSF18 -> TNFRSF18
- TNFSF4 -> TNFRSF4
- TNFSF4 -> TRAF2
- TNFSF9 -> TNFRSF9
- TNFSF9 -> TRAF2
- CD274 -> PDCD1
- PDCD1LG2 -> PDCD1
- CD80 -> CD28
- CD86 -> CD28
- CD80 -> CTLA4
- CD86 -> CTLA4
- ICOSLG -> ICOS
- NCR3LG1 -> NCR3
- NCR3LG1 -> TMIGD2
- TNFRSF14 -> BTLA
- LGALS9 -> HAVCR2
- TNFRSF4 -> TNFSF4
- CD24 -> SIGLEC10

Ligand-side genes: BTLA (B- and T-lymphocyte attenuator); CD24 (Signal transducer CD24); CD274 (Programmed cell death 1 ligand 1); CD40LG (CD40 ligand); CD70 (CD70 antigen); CD80 (T-lymphocyte activation antigen CD80); CD86 (T-lymphocyte activation antigen CD86); ICOSLG (ICOS ligand); LGALS9 (Galectin-9); NCR3LG1 (Natural cytotoxicity triggering receptor 3 ligand 1); PDCD1LG2 (Programmed cell death 1 ligand 2); TNFRSF14 (Tumor necrosis factor receptor superfamily member 14); TNFRSF4 (Tumor necrosis factor receptor superfamily member 4); TNFSF14 (Tumor necrosis factor ligand superfamily member 14); TNFSF18 (Tumor necrosis factor ligand superfamily member 18); TNFSF4 (Tumor necrosis factor ligand superfamily member 4); TNFSF9 (Tumor necrosis factor ligand superfamily member 9)
Receptor genes: BTLA (B- and T-lymphocyte attenuator); CD247 (T-cell surface glycoprotein CD3 zeta chain); CD27 (CD27 antigen); CD28 (T-cell-specific surface glycoprotein CD28); CD40 (Tumor necrosis factor receptor superfamily member 5); CD79A (B-cell antigen receptor complex-associated protein alpha chain); CTLA4 (Cytotoxic T-lymphocyte protein 4); HAVCR2 (Hepatitis A virus cellular receptor 2); ICOS (Inducible T-cell costimulator); ITGAM (Integrin alpha-M); ITGB2 (Integrin beta-2); LTBR (Tumor necrosis factor receptor superfamily member 3); NCR3 (Natural cytotoxicity triggering receptor 3); PDCD1 (Programmed cell death protein 1); SIGLEC10 (Sialic acid-binding Ig-like lectin 10); TMIGD2 (Transmembrane and immunoglobulin domain-containing protein 2); TNFRSF14 (Tumor necrosis factor receptor superfamily member 14); TNFRSF18 (Tumor necrosis factor receptor superfamily member 18); TNFRSF4 (Tumor necrosis factor receptor superfamily member 4); TNFRSF6B (Tumor necrosis factor receptor superfamily member 6B); TNFRSF9 (Tumor necrosis factor receptor superfamily member 9); TNFSF4 (Tumor necrosis factor ligand superfamily member 4); TRAF2 (TNF receptor-associated factor 2); TRAF3 (TNF receptor-associated factor 3); VTCN1 (V-set domain-containing T-cell activation inhibitor 1)